Caption: The possible regulatory mechanism of AbrB in C. tyrobutyricum ATCC 25755. Sugar uptake and products production: The utilization of xylose or mannose was repressed while the utilization of mannitol was enhanced when fermentation occurred with a sole carbon source. AbrB could regulate products distribution when mannitol was used as the carbon source. Sporulation and Lipid synthesis: AbrB repressed sporulation by binding to the promoter regions of sigH and spo0A. After abrB knockout, the expression of sigH and spo0A was up-regulated significantly. Meanwhile, abrB deletion alleviated the inhibition of the lipid synthesis pathway and provided raw materials for the synthesis of new cell membranes during asymmetric division and forespore engulfment; Biofilm formation: AbrB directly promoted biofilm formation and improved the tolerance of C. tyrobutyricum to adverse environments.
Paper: The Physiological Functions of AbrB on Sporulation, Biofilm Formation and Carbon Source Utilization in Clostridium tyrobutyricum. Kui Luo, et al. Bioengineering (Basel). 2022 Oct;9(10):575. PMC9598496, F8
Pathway figure: Physiological Functions of AbrB on Sporulation, Biofilm Formation and Carbon Source Utilization in Clostridium tyrobutyricum
